grk1b (ZFIN:ZDB-GENE-050417-211)
Organism: Danio rerio
Type: Gene Ontology causal activity model

Annotated activities:
- grk1b acts causally upstream of or within photoresponse recovery [mutant phenotype: PMID 30372740]
- grk1b has rhodopsin kinase activity [direct assay: PMID 16787417]
Other statements:
- grk1b has no recorded location [no data found: GO_REF:0000015]